Pathway figure: Glutamate homeostasis in a PFC-NAc excitatory synapse in a yoked saline rat
Paper: Group II metabotropic glutamate receptors (mGlu2/3) in drug addiction. Khaled Moussawi, et al. Eur J Pharmacol. ;639(0):115-122. PMC4351804, F2

Caption: (A) Glutamate homeostasis in a PFC-NAc excitatory synapse in a yoked saline rat. Extracellular glutamate regulates synaptic release from PFC terminals by stimulating mGlu2/3 receptors. (B) After chronic cocaine, basal extracellular glutamate is reduced and PFC-NAc synapses are potentiated pre- and post-synaptically as indicated by arrows (see text for details). (C) Cartoon of PFC-NAc pathway in a rat brain. (D) Stress, cues, or drug primes induce reinstatement of drug seeking by activating the potentiated PFC-NAc pathway. (E) Interfering with impulse flow pre- (NAcetylcysteine, mGlu2/3 receptor agonists) or post-synaptically (blocking ionotropic GluRs or mGlu5 receptors in NAc) prevents relapse.
